Regulator: ATG4B
Type: protein
Organism: Homo sapiens
Identifier: Q9Y4P1
Protein name: Cysteine protease ATG4B

Targets:
- ATG4B down-regulates the activity of ATP synthase (complex) (indirect). PMID 29165041
- ATG4B up-regulates the activity of GABARAP by cleavage. PMID 16303767
- ATG4B up-regulates the activity of GABARAPL2 by cleavage. PMID 16303767
- ATG4B up-regulates MAP1LC3B by cleavage. PMID 15187094
- ATG4B up-regulates the activity of MAP1LC3C by cleavage. PMID 15187094